ERBB2 amplification
KEGG variant 2064v3, Homo sapiens
Type: Gain of function
Gene: ERBB2  receptor tyrosine-protein kinase erbB-2 isoform a precursor

Variations:
amplification; ClinVar: 148363 58696 57282; dbVar: nsv817369 nsv531185 nsv529527

Networks:
ERK signaling (cancer) (nt06210)
PI3K signaling (cancer) (nt06214)
Gastric cancer (nt06261)
MAPK signaling (nt06526)
PI3K signaling (nt06530)

Diseases:
Gastric cancer (H00018)

Drugs that target it:
Neratinib (DG02303): D10898<US>
Pertuzumab: D05446<JP/US>
Trastuzumab emtansine: D09980<JP/US>

References:
Riquelme I et al. Molecular classification of gastric cancer: Towards a pathway-driven targeted therapy. Oncotarget 6:24750-79 (2015) doi:10.18632/oncotarget.4990
Stock M and Otto F. Gene deregulation in gastric cancer. Gene 360:1-19 (2005) doi:10.1016/j.gene.2005.06.026
Zheng L et al. Molecular basis of gastric cancer development and progression. Gastric Cancer 7:61-77 (2004) doi:10.1007/s10120-004-0277-4
